# Fur regulon

Organism: Geobacter sp. FRC-32
Source: RegPrecise 3
Regulator type: Transcription factor
Regulation mode: repressor (activator)
Size: 6 genes in 4 operons
Method: comparative genomics reconstruction; positions are relative to the first gene's start codon

Regulated operons:
- feoB1-Gura_3000-ideR. Site: TTGAAAATGACTATCAA at -41 (score 5.7). Genes: feoB1 (Geob_2253): Ferrous iron transport protein B; Gura_3000 (Geob_2254): hypothetical protein; ideR (Geob_2255): iron (metal) dependent repressor, DtxR family.
- fur. Site: GTGAAAATCATTTTCAA at -30 (score 5.8). Genes: fur (Geob_2252): Ferric uptake regulation protein FUR.
- psp. Sites: TTGAAATCTACTTTCAG at -180 (score 4.8); ATGAAAATCACAATCAG at -79 (score 5.1). Genes: psp (Geob_1748): Iron-regulated porin, similar to phosphate-selective porin.
- Gmet_2833. Site: TTGACATTGATTTTCAA at -57 (score 5.6). Genes: Gmet_2833 (Geob_0727): hypothetical protein.

Biological process: Iron homeostasis
Effector: Iron ion, (Fe2+)
Regulator family: FUR
Regulator locus tag: Geob_2252
Regulog: Fur - Desulfuromonadales
